A compound

Properties:
  Formula: C21H26O2
  Exact mass: 310.1933
  Mol weight: 310.43

Classification:
  Lipids > PK  Polyketides > PK13 Aromatic polyketides > PK1312 Other aromatic polyketides
  Phytochemical compounds > Polyketides > Others > Cannabinoids

The compound described above: Cannabinol
KEGG compound C07580

Cross-references:
  CAS: 521-35-7
  PubChem: 9782
  LIPIDMAPS: LMPK13120002
  NIKKAJI: J6.613C
